Automatic matches of the figure's words to Homo sapiens gene names (unchecked): SPEN, CDKN2A, TP53

Caption: Models to explain Mint growth arrest states in human fibroblasts. (a) Normal senescence (M1) is assumed to be mediated by at least two signal pathways activated by a cell-cycle clock after around 60 PD (now almost certainly linked to telomere erosion). Both of these converge to inhibit phosphorylation of Rb by CDKs. p21 may also inhibit cell cycle progression via other targets (). (b) MintE6. Cells which have initially escaped senescence by E6-mediated loss of the p53 pathway are able to reestablish cell cycle arrest approximately 20 PD later. One mechanism is further upregulation of the p16 pathway, which may compensate for the loss of p21, although our data do not exclude the requirement for an additional, as-yet-unknown, pathway(s) indicated by Y. (c) MintE7. Escape from senescence induced by HPVE7 is associated with a more profound disruption of cell cycle control through abrogation of pRb and p21 (, ), which prevents restoration of cell cycle arrest. Clonal expansion is finally limited by apoptosis mediated at least in part by p53.
Paper: Control of Replicative Life Span in Human Cells: Barriers to Clonal Expansion Intermediate Between M1 Senescence and M2 Crisis. J. A. Bond, et al. Mol Cell Biol. 1999 Apr;19(4):3103-3114. PMC84104, F9
Pathway figure: Models to explain Mint growth arrest states in human fibroblasts
